Causal activity model. Organism: Danio rerio.

1. activity of tspeara [genetic interaction: PMID 37009414]
   is causally upstream of or within regulation of odontogenesis [genetic interaction: PMID 37009414]

2. activity of tspeara [genetic interaction: PMID 37009414]
   is causally upstream of or within bone morphogenesis [genetic interaction: PMID 37009414]

3. activity of tspearb [genetic interaction: PMID 37009414]
   is causally upstream of or within regulation of odontogenesis [genetic interaction: PMID 37009414]

4. activity of tspearb [genetic interaction: PMID 37009414]
   is causally upstream of or within bone morphogenesis [genetic interaction: PMID 37009414]

Gene products: tspeara, tspearb

Model: Regulation of odontogenesis enabled by tspeara and tspearb Drer